# N,N'-diacetyl-8-epilegionaminate cytidylyltransferase
KEGG ortholog K24285
Symbol: elg7
EC: 2.7.7.-

Reactions catalysed
  CTP + 5,7-Diacetamido-3,5,7,9-tetradeoxy-L-glycero-D-galacto-non-2-ulosonic acid <=> CMP-5,7-diacetamido-3,5,7,9-tetradeoxy-L-glycero-D-galacto-non-2-ulosonic acid + Diphosphate (R12568)

Pathways
  O-Antigen nucleotide sugar biosynthesis (map00541)
  Metabolic pathways (map01100)
  Biosynthesis of nucleotide sugars (map01250)

Modules
  CMP-8eLeg5Ac7Ac biosynthesis, UDP-GlcNAc => CMP-8eLeg5Ac7Ac (M01008)

Cross-references
  COG: COG1083

References
  Perepelov AV et al. Structure of the O-antigen and characterization of the O-antigen gene cluster of Escherichia coli O108 containing 5,7-diacetamido-3,5,7,9-tetradeoxy-L-glycero-D-galacto-non-2-ulosonic (8-epilegionaminic) acid. Biochemistry (Mosc) 75:19-24 (2010) doi:10.1134/s0006297910010037
  DebRoy C et al. Comparison of O-Antigen Gene Clusters of All O-Serogroups of Escherichia coli and Proposal for Adopting a New Nomenclature for O-Typing. PLoS One 11:e0147434 (2016) doi:10.1371/journal.pone.0147434
